EC 1.3.1.1, dihydropyrimidine dehydrogenase (NAD+) (SABIO-RK enzyme)
Other names: 5,6-dihydropyrimidine:NAD+ oxidoreductase; dihydropyrimidine dehydrogenase; dihydrothymine dehydrogenase; pyrimidine reductase; thymine reductase; uracil reductase; dihydrouracil dehydrogenase (NAD+)
Class: Oxidoreductases > Acting on the CH-CH group of donors > With NAD(+) or NADP(+) as acceptor

Reactions measured:
- NAD+ + 5,6-Dihydrouracil <-> NADH + H+ + Uracil
- NAD+ + 5,6-Dihydrothymine <-> NADH + H+ + Thymine